MNXR142902: Tauroursodeoxycholate exchange

Reaction: tauroursodeoxycholate (MNXM730341) [side 1] = tauroursodeoxycholate (MNXM730341) [side 2]
Mass and charge balanced. Transport between compartments.
Compounds:
- tauroursodeoxycholate (MNXM730341; chebi:132028), C26H44NO6S, charge -1, SMILES C[C@H](CCC(=O)NCCS(=O)(=O)[O-])[C@H]1CC[C@H]2[C@@H]3[C@@H](O)C[C@@H]4C[C@H](O)CC[C@]4(C)[C@H]3CC[C@]12C

The same reaction in each source database:
- BiGG EX_HC02195_e (Tauroursodeoxycholate exchange): Tauroursodeoxycholate [model boundary] = Tauroursodeoxycholate [extracellular]
- BiGG SK_HC02195_c (Sink for Tauroursodeoxycholate): Tauroursodeoxycholate [model boundary] = Tauroursodeoxycholate [cytosol]
- Rhea 71843: tauroursodeoxycholate(out) = tauroursodeoxycholate(in)
